Curated chemical-gene interactions, Comparative Toxicogenomics Database (part 4 of 6)
Organism: Homo sapiens

- [mocetinostat co-treated with the compound] results in decreased phosphorylation of MAPK3 protein (PMID 26378038)
- ponatinib promotes the reaction [the compound results in decreased phosphorylation of MAPK3 protein] (PMID 25053825)
- quizartinib promotes the reaction [the compound results in decreased phosphorylation of MAPK3 protein] (PMID 25053825)
- [dactolisib co-treated with the compound] affects the expression of MCL1 protein (PMID 25640480)
- [the compound co-treated with Vemurafenib] results in decreased expression of MCL1 mRNA (PMID 27169980)
- [the compound co-treated with Vorinostat] results in decreased expression of MCL1 protein (PMID 26390243)
- MDM2 protein results in decreased susceptibility to the compound (PMID 23430699)
- the compound promotes the reaction [Panobinostat affects the expression of MEIS2 mRNA] (PMID 26733615)
- Panobinostat promotes the reaction [the compound affects the expression of MEIS2 mRNA] (PMID 26733615)
- [the compound co-treated with mirdametinib] results in decreased expression of MGLL mRNA (PMID 25119042)
- the compound inhibits the reaction [MYC protein binds to MIR26A1 promoter] (PMID 23538750)
- the compound inhibits the reaction [MYC protein binds to MIR26A2 promoter] (PMID 23538750)
- [the compound co-treated with Sirolimus] affects the expression of MIR330 mRNA (PMID 25307878)
- [mirdametinib co-treated with the compound] results in decreased expression of MMD mRNA (PMID 25119042)
- [the compound co-treated with Vemurafenib] results in decreased expression of MMP1 mRNA (PMID 27169980)
- [mirdametinib co-treated with the compound] results in decreased expression of MMP1 mRNA (PMID 25119042)
- [mirdametinib co-treated with the compound] results in decreased expression of MMP10 mRNA (PMID 25119042)
- the compound inhibits the reaction [TNFSF11 protein results in increased expression of MMP9 mRNA] (PMID 24646477)
- the compound promotes the reaction [Panobinostat affects the expression of MSL1 mRNA] (PMID 26733615)
- Panobinostat promotes the reaction [the compound affects the expression of MSL1 mRNA] (PMID 26733615)
- [the compound co-treated with Sirolimus] affects the expression of MT1E mRNA (PMID 25307878)
- [the compound co-treated with Sirolimus] affects the expression of MT1G mRNA (PMID 25307878)
- [the compound co-treated with Sirolimus] affects the expression of MT1H mRNA (PMID 25307878)
- [the compound co-treated with Sirolimus] affects the expression of MT1M mRNA (PMID 25307878)
- 3-deazaneplanocin promotes the reaction [the compound results in decreased expression of MYC protein] (PMID 23538750)
- 3-deazaneplanocin promotes the reaction [MYC protein results in increased susceptibility to the compound] (PMID 23538750)
- (arginine)9-cysteinyl-glutaminyl-cysteinyl-arginyl-arginyl-lysyl-asparagine promotes the reaction [the compound results in decreased expression of MYC mRNA] (PMID 26833129)
- (arginine)9-cysteinyl-glutaminyl-cysteinyl-arginyl-arginyl-lysyl-asparagine promotes the reaction [the compound results in decreased expression of MYC protein] (PMID 26833129)
- [the compound co-treated with Oxygen deficiency] results in decreased expression of MYC mRNA (PMID 27292261)
- [the compound co-treated with Sirolimus] results in decreased expression of MYC protein (PMID 25307878)
- [the compound co-treated with Sirolimus] results in increased expression of MYC mRNA (PMID 25307878)
- the compound deficiency inhibits the reaction [the compound results in decreased expression of MYC protein] (PMID 26051217)
- the compound inhibits the reaction [STAT3 protein modified form results in increased expression of MYC mRNA] (PMID 24657799)
- the compound inhibits the reaction [STK11 mutant form results in increased expression of MYC protein] (PMID 24793789)
- the compound inhibits the reaction [tetraarsenic tetrasulfide results in increased expression of MYC protein] (PMID 26586936)
- the compound inhibits the reaction [TRIM33 mutant form results in increased expression of MYC mRNA] (PMID 27432991)
- the compound inhibits the reaction [TRIM33 mutant form results in increased expression of MYC protein] (PMID 27432991)
- the compound promotes the reaction [(arginine)9-cysteinyl-glutaminyl-cysteinyl-arginyl-arginyl-lysyl-asparagine results in decreased expression of MYC mRNA] (PMID 26833129)
- the compound promotes the reaction [(arginine)9-cysteinyl-glutaminyl-cysteinyl-arginyl-arginyl-lysyl-asparagine results in decreased expression of MYC protein] (PMID 26833129)
- the compound promotes the reaction [Dihydrotestosterone results in decreased expression of MYC mRNA] (PMID 24759320)
- the compound promotes the reaction [Dihydrotestosterone results in decreased expression of MYC protein] (PMID 24759320)
- the compound promotes the reaction [mirdametinib results in decreased expression of MYC protein] (PMID 26284497)
- the compound promotes the reaction [MYC protein results in increased susceptibility to 3-deazaneplanocin] (PMID 23538750)
- the compound promotes the reaction [Panobinostat results in decreased expression of MYC protein] (PMID 24435446)
- the compound promotes the reaction [ponatinib results in decreased expression of MYC protein] (PMID 25053825)
- the compound promotes the reaction [quizartinib results in decreased expression of MYC protein] (PMID 25053825)
- the compound promotes the reaction [TRIM33 protein binds to MYC promoter] (PMID 27432991)
- the compound promotes the reaction [Vemurafenib results in decreased expression of MYC protein] (PMID 26284497)
- the compound results in decreased expression of and results in decreased activity of MYC protein (PMID 23704919)
- mirdametinib promotes the reaction [the compound results in decreased expression of MYC protein] (PMID 26284497)
- MYC affects the susceptibility to the compound (PMID 23872705)
- MYC protein affects the susceptibility to the compound (PMID 23792448, 25535366)
- MYC protein inhibits the reaction [the compound results in decreased expression of TERT mRNA] (PMID 23403638)
- MYC protein results in increased susceptibility to the compound (PMID 23129625, 23538750, 24231268)
- [Panobinostat co-treated with the compound] results in decreased expression of MYC protein (PMID 24435446)
- Panobinostat promotes the reaction [the compound results in decreased expression of MYC protein] (PMID 24435446)
- ponatinib promotes the reaction [the compound results in decreased expression of MYC protein] (PMID 25053825)
- quizartinib promotes the reaction [the compound results in decreased expression of MYC protein] (PMID 25053825)
- [STK11 protein results in increased susceptibility to the compound] which results in decreased expression of MYC protein (PMID 24045185)
- Vemurafenib promotes the reaction [the compound results in decreased expression of MYC protein] (PMID 26284497)
- [the compound co-treated with Panobinostat] results in decreased expression of MYCN mRNA (PMID 26733615)
- the compound promotes the reaction [Panobinostat results in decreased expression of MYCN protein] (PMID 26733615)
- MYCN protein affects the susceptibility to the compound (PMID 25535366)
- MYCN protein results in increased susceptibility to the compound (PMID 23430699)
- Panobinostat inhibits the reaction [the compound results in decreased expression of MYCN protein] (PMID 26733615)
- Panobinostat promotes the reaction [the compound results in decreased expression of MYCN protein] (PMID 26733615)
- the compound inhibits the reaction [TGFB1 protein results in increased expression of MYD88 mRNA] (PMID 26644586)
- [the compound co-treated with mirdametinib] results in decreased expression of NAV3 mRNA (PMID 25119042)
- the compound inhibits the reaction [Estradiol promotes the reaction [NCOA3 protein binds to XBP1 promoter]] (PMID 25721606)
- the compound inhibits the reaction [Oxygen deficiency results in increased expression of NDRG1 mRNA] (PMID 27292261)
- NF1 protein inhibits the reaction [SUZ12 gene mutant form results in increased susceptibility to the compound] (PMID 25119042)
- NF1 protein inhibits the reaction [SUZ12 gene mutant form results in increased susceptibility to [the compound co-treated with mirdametinib]] (PMID 25119042)
- NF2 protein results in decreased susceptibility to the compound (PMID 23430699)
- the compound inhibits the reaction [TNFSF11 protein results in increased expression of NFATC1 mRNA] (PMID 24646477)
- the compound promotes the reaction [Hydrogen Peroxide results in increased activity of and affects the localization of NFE2L2 protein] (PMID 33094643)
- NFE2L2 mutant form inhibits the reaction [the compound results in increased expression of NQO1 protein] (PMID 24733848)
- the compound promotes the reaction [Panobinostat affects the expression of NFIC mRNA] (PMID 26733615)
- Panobinostat promotes the reaction [the compound affects the expression of NFIC mRNA] (PMID 26733615)
- the compound promotes the reaction [Panobinostat affects the expression of NHSL2 mRNA] (PMID 26733615)
- Panobinostat promotes the reaction [the compound affects the expression of NHSL2 mRNA] (PMID 26733615)
- [mirdametinib co-treated with the compound] results in decreased expression of NME5 mRNA (PMID 25119042)
- the compound inhibits the reaction [VEGFA protein results in increased phosphorylation of NOS3 protein] (PMID 27044328)
- NOTCH1 protein results in increased susceptibility to the compound (PMID 23430699)
- the compound promotes the reaction [Panobinostat affects the expression of NPY2R mRNA] (PMID 26733615)
- Panobinostat promotes the reaction [the compound affects the expression of NPY2R mRNA] (PMID 26733615)
- the compound promotes the reaction [Tobacco Smoke Pollution analog results in increased expression of NQO1 protein] (PMID 24733848)
- [mirdametinib co-treated with the compound] results in decreased expression of NRP1 mRNA (PMID 25119042)
- the compound promotes the reaction [Panobinostat affects the expression of NSMAF mRNA] (PMID 26733615)
- Panobinostat promotes the reaction [the compound affects the expression of NSMAF mRNA] (PMID 26733615)
- [the compound co-treated with mirdametinib] results in decreased expression of NTM mRNA (PMID 25119042)
- the compound inhibits the reaction [NUTM1 protein modified form binds to SOX2 enhancer] (PMID 24736545)
- the compound inhibits the reaction [NUTM1 protein modified form binds to SOX2 promoter] (PMID 24736545)
- the compound inhibits the reaction [VEGFA protein results in increased phosphorylation of PAK1 protein] (PMID 27044328)
- the compound analog promotes the reaction [TNFSF10 protein results in increased cleavage of PARP1 protein] (PMID 26415225)
- [the compound co-treated with Vorinostat] results in increased cleavage of PARP1 protein (PMID 26390243)
- the compound promotes the reaction [olaparib results in increased cleavage of PARP1 protein] (PMID 29567272)
- the compound promotes the reaction [ponatinib results in increased cleavage of PARP1 protein] (PMID 25053825)
- the compound promotes the reaction [quizartinib results in increased cleavage of PARP1 protein] (PMID 25053825)
- the compound promotes the reaction [TNFSF10 protein results in increased cleavage of PARP1 protein] (PMID 26415225)
- ponatinib promotes the reaction [the compound results in increased cleavage of PARP1 protein] (PMID 25053825)
- quizartinib promotes the reaction [the compound results in increased cleavage of PARP1 protein] (PMID 25053825)
- [STK11 protein results in increased susceptibility to the compound] which results in increased cleavage of PARP1 protein (PMID 24045185)
- [THZ1 compound co-treated with the compound] results in increased cleavage of PARP1 protein (PMID 30127528)
- [the compound co-treated with mirdametinib] results in decreased expression of PDCD1LG2 mRNA (PMID 25119042)
- the compound inhibits the reaction [TRIM33 mutant form results in decreased expression of PDE4B mRNA] (PMID 27432991)
- the compound inhibits the reaction [TGFB1 protein results in increased expression of PDGFA mRNA] (PMID 26644586)
- the compound inhibits the reaction [TGFB1 protein results in increased expression of PDGFB mRNA] (PMID 26644586)
- the compound inhibits the reaction [TGFB1 protein results in increased expression of PDGFC mRNA] (PMID 26644586)
- the compound inhibits the reaction [TGFB1 protein results in increased expression of PDGFRB mRNA] (PMID 26644586)
- [the compound co-treated with Sirolimus] affects the expression of PIM1 mRNA (PMID 25307878)
- the compound inhibits the reaction [TGFB1 protein results in increased expression of PLAT mRNA] (PMID 26644586)
- the compound inhibits the reaction [TGFB1 protein results in increased expression of PLAU mRNA] (PMID 26644586)
- [mirdametinib co-treated with the compound] results in decreased expression of PLAU mRNA (PMID 25119042)
- [mirdametinib co-treated with the compound] results in decreased expression of PLAUR mRNA (PMID 25119042)
- ibrutinib promotes the reaction [the compound results in decreased phosphorylation of PLCG2 protein] (PMID 26254443)
- the compound promotes the reaction [ibrutinib results in decreased phosphorylation of PLCG2 protein] (PMID 26254443)
- [the compound co-treated with 3-((6-(2-methoxyphenyl)pyrimidin-4-yl)amino)phenyl)methane sulfonamide] results in decreased phosphorylation of POLR2A protein (PMID 31594641)
- the compound promotes the reaction [Panobinostat results in decreased phosphorylation of POLR2A protein] (PMID 24435446)
- Panobinostat promotes the reaction [the compound results in decreased phosphorylation of POLR2A protein] (PMID 24435446)
- the compound promotes the reaction [Panobinostat affects the expression of POPDC2 mRNA] (PMID 26733615)
- Panobinostat promotes the reaction [the compound affects the expression of POPDC2 mRNA] (PMID 26733615)
- POU3F2 promoter modified form results in increased susceptibility to the compound (PMID 26752646)
- PPP2CA protein affects the susceptibility to the compound (PMID 26735014)
- [the compound co-treated with mirdametinib] results in decreased expression of PRDM1 mRNA (PMID 25119042)
- [the compound co-treated with mirdametinib] results in decreased expression of PRRX1 mRNA (PMID 25119042)
- the compound promotes the reaction [Panobinostat affects the expression of PTPN9 mRNA] (PMID 26733615)
- Panobinostat promotes the reaction [the compound affects the expression of PTPN9 mRNA] (PMID 26733615)
- [mirdametinib co-treated with the compound] results in decreased expression of PTX3 mRNA (PMID 25119042)
- [the compound co-treated with Sirolimus] affects the expression of RCAN1 mRNA (PMID 25307878)
- benzyloxycarbonylleucyl-leucyl-leucine aldehyde inhibits the reaction [the compound affects the localization of RELA protein] (PMID 23686307)
- the compound inhibits the reaction [Lipopolysaccharides results in increased phosphorylation of RELA protein] (PMID 25656449)
- the compound results in increased ubiquitination of and results in increased degradation of RELA protein (PMID 23686307)
- [mirdametinib co-treated with the compound] results in decreased expression of RELN mRNA (PMID 25119042)
- RIPOR2 promoter modified form results in increased susceptibility to the compound (PMID 26752646)
- RUNX2 protein results in decreased susceptibility to the compound (PMID 25307878)
- [the compound co-treated with Sirolimus] affects the expression of SCARNA23 mRNA (PMID 25307878)
- [the compound co-treated with mirdametinib] results in decreased expression of SCG5 mRNA (PMID 25119042)
- the compound inhibits the reaction [TNF protein results in increased expression of SELE mRNA] (PMID 25263595)
- [mirdametinib co-treated with the compound] results in decreased expression of SEMA3A mRNA (PMID 25119042)
- the compound promotes the reaction [Panobinostat affects the expression of SENP6 mRNA] (PMID 26733615)
- Panobinostat promotes the reaction [the compound affects the expression of SENP6 mRNA] (PMID 26733615)
- [the compound co-treated with Sirolimus] affects the expression of SESN2 mRNA (PMID 25307878)
- [the compound co-treated with mirdametinib] results in decreased expression of SIGLEC15 mRNA (PMID 25119042)
- [the compound co-treated with Sirolimus] results in decreased expression of SIRT1 protein (PMID 25307878)
- the compound deficiency inhibits the reaction [the compound results in decreased expression of SLC19A1 protein] (PMID 26051217)
- [mirdametinib co-treated with the compound] results in decreased expression of SLC6A15 mRNA (PMID 25119042)
- [mirdametinib co-treated with the compound] results in decreased expression of SLIT2 mRNA (PMID 25119042)
- the compound inhibits the reaction [Lipopolysaccharides results in increased expression of SOCS2 mRNA] (PMID 25725100)
- the compound inhibits the reaction [Lipopolysaccharides results in increased expression of SOCS3 mRNA] (PMID 25725100)
- [mirdametinib co-treated with the compound] results in decreased expression of SPP1 mRNA (PMID 25119042)
- [mirdametinib co-treated with the compound] results in decreased expression of SPRY2 mRNA (PMID 25119042)
- [mirdametinib co-treated with the compound] results in decreased expression of ST3GAL6 mRNA (PMID 25119042)
- the compound promotes the reaction [Panobinostat affects the expression of ST8SIA2 mRNA] (PMID 26733615)
- Panobinostat promotes the reaction [the compound affects the expression of ST8SIA2 mRNA] (PMID 26733615)
- the compound promotes the reaction [Panobinostat affects the expression of ST8SIA3 mRNA] (PMID 26733615)
- Panobinostat promotes the reaction [the compound affects the expression of ST8SIA3 mRNA] (PMID 26733615)
- the compound inhibits the reaction [Lipopolysaccharides results in increased phosphorylation of and affects the localization of STAT5A protein] (PMID 25725100)
- the compound promotes the reaction [quizartinib results in decreased phosphorylation of STAT5A protein] (PMID 25053825)
- ponatinib promotes the reaction [the compound results in decreased phosphorylation of STAT5A protein] (PMID 25053825)
- quizartinib promotes the reaction [the compound results in decreased phosphorylation of STAT5A protein] (PMID 25053825)
- the compound inhibits the reaction [Lipopolysaccharides results in increased phosphorylation of and affects the localization of STAT5B protein] (PMID 25725100)
- the compound promotes the reaction [quizartinib results in decreased phosphorylation of STAT5B protein] (PMID 25053825)
- ponatinib promotes the reaction [the compound results in decreased phosphorylation of STAT5B protein] (PMID 25053825)
- quizartinib promotes the reaction [the compound results in decreased phosphorylation of STAT5B protein] (PMID 25053825)
- [the compound co-treated with mirdametinib] results in decreased expression of STC1 mRNA (PMID 25119042)
- STK11 protein results in increased susceptibility to the compound (PMID 24045185)
- [mirdametinib co-treated with the compound] results in decreased expression of STX1A mRNA (PMID 25119042)
- SUZ12 gene mutant form results in increased susceptibility to the compound (PMID 25119042)
- SUZ12 gene mutant form results in increased susceptibility to [the compound co-treated with mirdametinib] (PMID 25119042)
- the compound promotes the reaction [Panobinostat affects the expression of TBL1XR1 mRNA] (PMID 26733615)
- Panobinostat promotes the reaction [the compound affects the expression of TBL1XR1 mRNA] (PMID 26733615)
- the compound promotes the reaction [Panobinostat affects the expression of TBX3 mRNA] (PMID 26733615)
- [mirdametinib co-treated with the compound] results in decreased expression of TBX3 mRNA (PMID 25119042)
- Panobinostat promotes the reaction [the compound affects the expression of TBX3 mRNA] (PMID 26733615)
- the compound promotes the reaction [Panobinostat affects the expression of TFAP2B mRNA] (PMID 26733615)
- Panobinostat promotes the reaction [the compound affects the expression of TFAP2B mRNA] (PMID 26733615)
- the compound inhibits the reaction [Estradiol results in increased expression of TFF1 mRNA] (PMID 25721606)
- [the compound co-treated with mirdametinib] results in decreased expression of TFPI mRNA (PMID 25119042)
- [the compound co-treated with Vemurafenib] results in decreased expression of TGFA mRNA (PMID 27169980)
- [the compound co-treated with Vemurafenib] results in decreased expression of TGFB1 mRNA (PMID 27169980)
- the compound inhibits the reaction [Lipopolysaccharides results in decreased expression of TGFB1 mRNA] (PMID 25725100)
- the compound inhibits the reaction [TGFB1 protein results in increased expression of THBS1 mRNA] (PMID 26644586)
- the compound inhibits the reaction [TGFB1 protein results in increased expression of THBS2 mRNA] (PMID 26644586)
- the compound inhibits the reaction [TGFB1 protein results in increased expression of TIMP1 mRNA] (PMID 26644586)
- the compound promotes the reaction [TRIM33 protein binds to TGFBR2 promoter] (PMID 27432991)
- TGFBR2 protein affects the reaction [TRIM33 mutant form results in decreased susceptibility to the compound] (PMID 27432991)
- the compound promotes the reaction [Panobinostat affects the expression of TGFBRAP1 mRNA] (PMID 26733615)
- Panobinostat promotes the reaction [the compound affects the expression of TGFBRAP1 mRNA] (PMID 26733615)
- [the compound co-treated with mirdametinib] results in decreased expression of TGM2 mRNA (PMID 25119042)
- [mirdametinib co-treated with the compound] results in decreased expression of TLR4 mRNA (PMID 25119042)
- [mirdametinib co-treated with the compound] results in decreased expression of TMEM156 mRNA (PMID 25119042)
- the compound inhibits the reaction [Oxygen deficiency results in increased expression of TMEM45A mRNA] (PMID 27292261)
- [the compound co-treated with Vemurafenib] results in increased expression of TNF protein (PMID 27169980)
- the compound inhibits the reaction [TNF protein results in increased expression of VCAM1 mRNA] (PMID 25263595)
- [the compound co-treated with Vemurafenib] results in increased expression of TNFB protein (PMID 27169980)
- [the compound co-treated with Vemurafenib] results in increased expression of TNFRSF10A protein (PMID 27169980)
- [the compound co-treated with Vemurafenib] results in increased expression of TNFRSF10B protein (PMID 27169980)
- [the compound co-treated with Vemurafenib] results in increased expression of TNFRSF10C protein (PMID 27169980)
- [the compound co-treated with Vemurafenib] results in increased expression of TNFRSF10D protein (PMID 27169980)
- [the compound co-treated with Vemurafenib] results in increased expression of TNFRSF1B protein (PMID 27169980)
- [the compound co-treated with Vemurafenib] results in increased expression of TNFRSF21 protein (PMID 27169980)
- [the compound co-treated with mirdametinib] results in decreased expression of TNFSF15 mRNA (PMID 25119042)
- the compound promotes the reaction [tetraarsenic tetrasulfide results in increased expression of TP53 protein] (PMID 26586936)
- tetraarsenic tetrasulfide promotes the reaction [the compound results in increased expression of TP53 protein] (PMID 26586936)
- TP53 gene mutant form results in decreased susceptibility to the compound (PMID 24231268)
- [mirdametinib co-treated with the compound] results in decreased expression of TRIB2 mRNA (PMID 25119042)
- [the compound co-treated with Sirolimus] affects the expression of TRIB3 mRNA (PMID 25307878)
- TRIM33 mutant form results in decreased susceptibility to the compound (PMID 27432991)
- the compound promotes the reaction [Panobinostat affects the expression of TRIM8 mRNA] (PMID 26733615)
- Panobinostat promotes the reaction [the compound affects the expression of TRIM8 mRNA] (PMID 26733615)
- [mirdametinib co-treated with the compound] results in decreased expression of UGT8 mRNA (PMID 25119042)
- the compound promotes the reaction [Panobinostat affects the expression of UNC5C mRNA] (PMID 26733615)
- Panobinostat promotes the reaction [the compound affects the expression of UNC5C mRNA] (PMID 26733615)
- [the compound co-treated with mocetinostat] results in increased expression of USP17L5 mRNA (PMID 26378038)
- the compound promotes the reaction [mocetinostat results in increased expression of USP17L5 protein] (PMID 26378038)
- mocetinostat promotes the reaction [the compound results in increased expression of USP17L5 protein] (PMID 26378038)
- the compound inhibits the reaction [Oxygen deficiency results in increased expression of VEGFA mRNA] (PMID 27292261)
- [the compound co-treated with mirdametinib] results in decreased expression of VEGFC mRNA (PMID 25119042)
- the compound inhibits the reaction [Estradiol results in increased expression of XBP1 mRNA] (PMID 25721606)
- [mirdametinib co-treated with the compound] results in decreased expression of ZEB1 mRNA (PMID 25119042)
- the compound promotes the reaction [Panobinostat affects the expression of ZMYND8 mRNA] (PMID 26733615)
- Panobinostat promotes the reaction [the compound affects the expression of ZMYND8 mRNA] (PMID 26733615)
- the compound promotes the reaction [Panobinostat affects the expression of ZNF462 mRNA] (PMID 26733615)
- Panobinostat promotes the reaction [the compound affects the expression of ZNF462 mRNA] (PMID 26733615)
- ZNF606 promoter modified form results in increased susceptibility to the compound (PMID 26752646)
- the compound promotes the reaction [Panobinostat affects the expression of ZNF827 mRNA] (PMID 26733615)
- Panobinostat promotes the reaction [the compound affects the expression of ZNF827 mRNA] (PMID 26733615)

Effects on cell and tissue processes:
- the compound inhibits the reaction [VEGFA protein results in increased angiogenesis], in Human Umbilical Vein Endothelial Cells (PMID 27044328)
- the compound results in decreased angiogenesis, in Cell Line, Tumor (PMID 26908627)
- ABT-737 promotes the reaction [the compound results in increased apoptotic process], in Lymphocytes, Cell Line, Tumor (PMID 26254443)

Compound: (+)-JQ1 compound (MeSH C561695)
